neu4 (ZFIN:ZDB-GENE-050522-125)
Organism: Danio rerio
Type: Gene Ontology causal activity model

Annotated activities:
- neu4 has exo-alpha-sialidase activity [PMID 17708749]
- neu4 acts causally upstream of or within ganglioside metabolic process [PMID 17708749]
Other statements:
- neu4 (located in endoplasmic reticulum) [PMID 17708749]